purine deoxyribonucleosides salvage

Source: MetaCyc pathway diagram

Processes:
1. ATP + 2'-deoxyguanosine => dGMP + ADP + H+
   catalysed by: AT1G72040; dCK; dGK (needs or is activated by Mg2+ [mitochondrial matrix]) (inhibited by dGTP [mitochondrial matrix], dGDP [mitochondrial matrix]); Dnk
2. dGMP + ATP <=> dGDP + ADP
   catalysed by: AT2G41880; guanylate kinase; Gmk
3. ATP + dGDP => dGTP + ADP
   catalysed by: nucleoside diphosphate kinase; nucleoside diphosphate kinase (NDK A, NDK B); AT4G09320; Adk; Ndk
4. ATP + 2'-deoxyadenosine => ADP + dAMP + H+
   catalysed by: dCK; Dnk; Dck; AT1G72040; dGK (needs or is activated by Mg2+ [mitochondrial matrix]) (inhibited by dGTP [mitochondrial matrix], dGDP [mitochondrial matrix])
5. dAMP + ATP => dADP + ADP
   catalysed by: AT5G60340; AK 5; YDR226W
6. ATP + dADP => dATP + ADP
   catalysed by: nucleoside diphosphate kinase (NDK A, NDK B); nucleoside diphosphate kinase; Ndk; AT4G09320

Identifier: PWY-7224
